The role of MOB1A in the survival of GBC cells under glucose-deprivation conditions
MOB1A regulates glucose deprivation-induced autophagy via IL6-STAT3 pathway in gallbladder carcinoma. Bo Yang, et al. Am J Cancer Res. 2020;10(11):3896-3910. PMC7716168, F6

Schematic of the role of MOB1A in the survival of GBC cells under glucose-deprivation conditions. MOB1A promoted autophagy via the IL6/STAT3 signaling pathway to attenuate cell apoptosis, regulate the chemoresistance to GEM, and then help cells survive in glucose deprivation conditions.

Candidate Homo sapiens genes, from OCR of the figure and alias matching: MOB1A, IL6, STAT3
